Organism: Pseudomonas fluorescens (strain ATCC BAA-477 / NRRL B-23932 / Pf-5)

Sub-pathway: 4-amino-4-deoxy-alpha-L-arabinose undecaprenyl phosphate from UDP-4-deoxy-4-formamido-beta-L-arabinose and undecaprenyl phosphate
Step 1 of 2: Undecaprenyl-phosphate 4-deoxy-4-formamido-L-arabinose transferase, gene arnC (PFL_3044), UniProt Q4KC83, EC 2.4.2.53
  UDP-4-deoxy-4-formamido-beta-L-arabinose + di-trans,octa-cis-undecaprenyl phosphate = 4-deoxy-4-formamido-alpha-L-arabinopyranosyl di-trans,octa-cis-undecaprenyl phosphate + UDP [RHEA:27722]
  Location: Cell inner membrane; Multi-pass membrane protein
  Evidence for the pathway: by sequence model
Step 2 of 2: Probable 4-deoxy-4-formamido-L-arabinose-phosphoundecaprenol deformylase ArnD, gene arnD (PFL_3046), UniProt Q4KC81, EC 3.5.1.n3
  4-deoxy-4-formamido-alpha-L-arabinopyranosyl di-trans,octa-cis-undecaprenyl phosphate + H2O = 4-amino-4-deoxy-alpha-L-arabinopyranosyl di-trans,octa-cis-undecaprenyl phosphate + formate [RHEA:27734]
  Evidence for the pathway: by sequence model

Pathway: 4-amino-4-deoxy-alpha-L-arabinose undecaprenyl phosphate biosynthesis (glycolipid biosynthesis) in Pseudomonas fluorescens (strain ATCC BAA-477 / NRRL B-23932 / Pf-5).
